methylparaben
Homo sapiens, Comparative Toxicogenomics Database, MeSH C015358

Methylparaben results in increased expression of mRNA:
- AARS1, ACSS2, AGPAT5, ALPK1, ANAPC5, ANGEL2, ANKRD10-IT1, ARPC2, ARSK, ASNS, ASPH, ATF3, ATG12, ATOSA, ATP5MC3, ATRX, B2M, BHLHE40, BOD1L1, CACUL1, CAT, CCDC186, CD47, CDC16, CEP57, CETN3, CHORDC1, CHST3, CLINT1, COMMD3, COPA, COPS8P2, COX6A1P2, CREBRF, CRNDE, CRYZL1, CTTN, DDIT4, DDX3X, DGKE, DHX15, DHX36, DHX9, DKC1, DNAJB9, DNAJC19P5, DNAJC3, DOCK3, E2F5, EBLN3P, ECHDC1, EEF1A1P9, EEF2, EIF1P3, EIF1P7, EIF3FP3, EIF4A1P2, EIF4A1P4, EIF4A2P4, EIF4BP6, EIF4HP1, EIF5, ELP2, ENTPD4, ENY2, ERICH2, ERN1, FAM91A1, FAR1, FAR2P1, FBXO17, FBXO7, FEM1C, FGFR1OP2, FRA10AC1, FTH1P11, FTH1P2, FTH1P20, FTH1P23, FTH1P5, FTH1P7, FTH1P8, FTL, FTLP3, FYN, GAGE12G, GAPDHP1, GARRE1, GART, GBF1, GDF15, GM2A, GOLGA3, GOLT1B, GUSBP1, H2BC5, HERPUD1, HLA-E, HMGA1P2, HMGCS1, HMGN2P5, HMGN3, HMOX1, HNRNPD, HNRNPH3, HP1BP3, HPS4, HSP90AA1, HSP90B1, HSPA1B, HSPA5, HSPA9, HSPD1, IARS1, ICA1, IDH1, IFRD1, IGIP, INSIG2, INTS8, ISCU, IST1, IWS1, KAT7, KATNBL1, KDM1B, KHDRBS1, KLHL11, KLHL28, LARP6, LINC00662, LINC01278, LINC01419, LINC02432, LINC02434, LURAP1L, MAFG, MAP3K10, MAP3K7, MARCHF5, MBOAT2, MCPH1-AS1, MED10, MIR616, MITD1, MON2, MORF4L2, MSMO1, MT-RNR1, NADK2-AS1 (PMID 31745603)
- NAMPTP1, NAPG, NBEAP3, NCKAP1, NEAT1, NFE2L2, NONO, NPM1, NR1D2, NSD3, NUP58, NXT1, OCIAD1, OGA, OPTN, ORC4, OTUD1, OTUD3, PABPC4, PAFAH1B1, PAQR3, PAXBP1, PCBP2, PDE7A, PDHA1, PDIA4, PFDN2, PGM2L1, PHC1P1, PHF10, PLP2, POLG2, POLI, PPA2, PPIAP31, PPP1R13L, PPP1R15A, PPP1R15B, PPP1R3C, PREPL, PRPSAP1, PSMB1, RAB33B, RAB39B, RAB3IP, RARS1, RBM14, RBM22, RBM6, RBMS2P1, RBMX, RBMX2, RDH11, RER1, RGPD6, RGS2, RHOT1P1, RNF149, RNU6-3P, RNU6-431P, RNU7-75P, RNY1P16, RNY4P10, RPL10P16, RPL10P9, RPL13AP5, RPL13AP7, RPL13P12, RPL15P3, RPL17P34, RPL18AP3, RPL23AP65, RPL35P1, RPL35P5, RPL37A, RPL3P4, RPL41P1, RPL5P23, RPL6, RPL7AP30, RPL7AP6, RPL7AP66, RPL9, RPLP0P6, RPS15AP1, RPS15AP11, RPS15AP12, RPS18P12, RPS2P46, RPS2P55, RPS3, RPS3AP38, RPS4XP11, RPS4XP14, RPS4XP6, RPSA2, RPSAP12, RPSAP18, RSAD1, RTCB, RUSC1-AS1, SARAF, SCAF4, SCDP1, SDHAF1, SEC23IP, SETD5, SF1, SLC20A1, SLC3A2, SMC6, SMCHD1, SMCR8, SMG9, SNORA33, SNORD117, SNORD14E, SNORD19, SNORD94, SNRPGP14, SOCS7, SPAG9, SQLE, SREK1, SRPRA, SRRM1, SSBP1, ST13P5, STOML2, SUPT16H, TAF15, TAF1D, TBC1D15, TCAF1, TCAF1P1, TCERG1, TGIF1, THAP9-AS1, THOC1, THOC2, THRAP3, TIAL1, TMBIM6, TMED2, TMEM183A, TMEM268, TMSB10, TOMM20P4, TOMM34, TRIB3 (PMID 31745603)
- MT-TP, TRPM7, TTC17, TUBE1, TUT7, U2AF1, UBA5, UBE2MP1, UBE2Z, UBQLN1, UFD1, UFM1, UPP1, UQCRFS1P1, URI1, USP48, USP9X, VAMP2, VAT1, VPS26A, VPS41, WASHC4, WDFY2, WDR19, XPO1, XPO6, XPOT, YBX1P1, YPEL2, YWHAB, ZC3H11B, ZC3H15, ZMYM2, ZNF207, ZNF226, NOAZFP, ZNF449, ZNF571, ZNF77, ZSWIM6, ZUP1 (PMID 31745603)
- AKT1, ALYREF, AMOTL2, ANGPTL4, AP5B1, ARHGAP11A, ATAD2, AVEN, BRD4, CCBE1, CCN1, CCN2, CD24, CDH4, CEP131, CLPTM1L, CLTC, CSF3, CSNK1G2, CXCL1, CXCL8, DDX54, DOHH, DTL, DUS1L, EGR1, EMP1, FAM167A, FAM20C, FN1, FRMD6, GLS, GNAS, GPC1, GPRIN1, GSK3A, HNRNPA0, HSPA13, IER5, IGFBP3, IPO7, KIF11, KIF1C, KIFC3, KLF16, LAMB3, LAMC2, LIF, LIN7C, LMNB2, LRRC45, LRRC59, MAP3K9, MAP7D1, MED25, MIDN, MPRIP, MYBBP1A, MYO1B, MYPOP, NACC1, NBL1, NCS1, NIBAN2, NORAD, NRAS, NT5DC2, NUFIP2, PHRF1, PITPNA, PKMYT1, PLXNA2, RAI14, RECQL4, RPS6KA4, RUSC2, SAA1, SAA2, SART1, SBF1, SBNO2, SEPTIN9, SERPINE1, SF3A2, SMTN, SNAI2, SNRNP70, SPHK1, TCOF1, TELO2, TFRC, TIMP2, TLNRD1, TMEM132A, TOR4A, TRIM11, TUBA1A, UHRF1 (PMID 38568856)
- AARS2, ACSL6, ARHGAP9, ATP5MG, CALB2, CELF5, CHST1, COL8A1, CXCL3, EFNA4, ERCC2, FBXL9P, FUS, GJA4, GPER1, GREB1, HPS6, IGDCC3, IL17RB, IL24, INCENP, KCNC1, KCNF1, KMT2D, KRT8, KRT82, LEF1, LMOD1, MASP1, OR5D18, OTOF, PCDHA3, PCDHGC3, PEX14, PGR, PRLR, SMC1A, SOX15, VILL, WNK4, ZNF397 (PMID 17121429)
- ATR, BCL2L1, BCL2L11, BCL2L2, CCNA1, CCNA2, CCND1, CDC25A, CDK2, CDK4, E2F3, MCL1, XIAP (PMID 24481588)
- ALDH1A1, NANOG, POU5F1, SOX2 (PMID 27581495)
- BAX, CASP3 (PMID 28382686)
- ESR1, ESR2 (PMID 25128701)
- MKI67 (PMID 35174924)
- TFAP2B (PMID 37690743)
- TFF1 (PMID 16797915)

Methylparaben results in decreased expression of mRNA:
- ABCE1, ACBD7, ACTRT3, ADAT2, ADH5, AHNAK, AKAP12, ANXA1, ANXA4, AP1S2, APH1B, ARHGAP11A, ARL4A, ASF1A, ATP5MC3, MT-ATP6, MT-ATP8, AXL, BAG2, BAG3, BAIAP2L1, BIRC3, BRIP1, CALM1, CALM2, CALM2P2, CBR3, CBX5, CCDC82, CCN1, CCN2, CCND1, CCNYL1, CDK1, CDKN2B, CEBPD, CENPF, CERKL, CFLAR, CHAC2, CHROMR, CHURC1, CIBAR1, CISD1, CKAP2L, COA5, MT-CO3, CSPP1, CTSO, MT-CYB, DCBLD2, DCP2, DEPDC1B, DHFR, DHFRP1, DLGAP1-AS2, DMAC1, DNAJA1, DSTNP1, DTX3L, DUXAP10, DUXAP8, DUXAP9, EEF1A1P4, EEF1AKMT2, EGR1, EIF3E, EIF3H, ELK3, ELOVL2, ELOVL6, EMB, EPHX4, ESD, F2R, F2RL1, FABP5P1, FABP5P2, FAM149B1, FAM161A, FAM3C, TSLIG3B, FAR2, FEN1, FERRY3, FTX, G0S2, GFPT2, GINS1, GNG11, GNRHR2P1, GSPT1, H2AC11, H2AJ, H2AZ2, HCG11, HCG18, HMGA2, HMGB1, HMGB1P10, HNRNPC, HNRNPD, HNRNPRP1, HOXC4, HOXC8, HSPA4, IFT70B, IKBIP, INPP4B, IPO8, ITGA4, ITGB5, JADE2, KAT2B, KIAA1549L, KIF11, KIF13A, KIF21A, KIF4A, LINC00665, LINC00973, LINC01096, LINC01116, LINC01410, LINC01963, LINC02484, LRP8, LRRC40, LSM5, LZIC, MARCKS, MAT2A, MCCC2, MCMBP, MCUB, METAP2, MIA3, MIR1244-2, MIR222HG, MIR3685, MPHOSPH6, MSL1, MTATP6P1, MTCO2P12, MTCO3P12, MTND2P28, MYBL1, MYCBP, MYL12A, MT-ND2 (PMID 31745603)
- MT-ND3, NDC80, NDUFAF4, NEK2, NFYB, NIPSNAP3A, NOL7, NPM1, NUDT5, NUTM2A-AS1, PAFAH1B1, PBK, PLEKHA5, PPIF, PPM1B, PPP2R5C, PRKAR1A, PRKCE, PRMT6, PRRX1, PRSS12, PRSS23, PRTFDC1, PSMA3-AS1, PSMD12, PTX3, RAB11A, RASSF3, RBBP4P2, RBBP9, RBM8A, REEP5, RFX5, RGMB, RGS12, RHOB, RIOK2, RIT1, RMDN1, RMI1, RNFT1P3, RNU6-415P, RPF2, RPL37A, RPRD1B, RRS1, RTL8B, RTN4IP1, RWDD3, SAP30L, SCAF11, SCAT2, SCG2, SEC22C, SERBP1, SERPINE1, SFPQ, SGMS2, SGO2, SHCBP1, SKA1, SKA2, SLC30A9, SLC35B4, SMAD3, SMURF2, SNHG4, SNHG6, SP1, SPDL1, SPRTN, SRI, SRP14, SRP9P1, SRSF1, SRSF10, SRSF11, SRSF3, SRSF6, SRSF8, STMN1, SUB1, SUSD5, SYNCRIP, TBC1D31, TBX18, TFAP2A, TFDP1, TIAL1, TM4SF1, TM4SF18, TMEM156, FAABTP, TMEM248, TMEM50A, TMPO, TOP2A, TRAM1L1, TRIP12, TRMT10C, TRMU, TTPA, U2SURP, UBASH3B, UBE2K, VDAC1P8, VEGFC, VIM-AS1, VMP1, VSIG10, WWTR1, ZBTB1, ZFPM2-AS1, ZHX1, ZNF300, ZNF367, ZNF37BP (PMID 31745603)
- AKR1C1, AKR1C2, AKR1C3, ALDH3A1, ALDOC, ALKBH8, AP1S3, ASS1, ATOX1, ATP5F1E, ATP5IF1, ATP5MC1, ATP5MK, C19orf53, CD70, COX14, COX5B, COX6A1, COX6B1, COX6C, COX7B, COX7C, COX8A, CXCR4, CYP4B1, DUSP23, EFNA1, EPB41L4A-AS1, EPCAM, ETNK2, FAU, FGFBP1, FLRT3, GGT5, H2AC6, H4C3, IFI27L2, IFITM2, IFITM3, IGFL2-AS1, KCNN4, LAMTOR5, LAPTM5, MAOA, TMT1A, MIR205HG, MRPS21, MSLN, MT1E, MT1X, MT-RNR1, MT-RNR2, MTRNR2L12, NAA38, NCOA7, NDUFA1, NDUFAF2, NDUFB10, NDUFB11, NDUFB2, NDUFS5, NDUFS6, NDUFS7, NOP10, PANK2-AS1, PFDN5, PHPT1, PLAC8, RIPOR2, RPL11, RPL21, RPL23, RPL27, RPL27A, RPL28, RPL31, RPL34, RPL35, RPL35A, RPL36, RPL37, RPL38, RPL39, RPL41, RPLP1, RPLP2, RPS11, RPS12, RPS15, RPS15A, RPS16, RPS18, RPS19, RPS20, RPS21, RPS23, RPS24, RPS25, RPS26, RPS27, RPS27A, RPS27P29, RPS28, RPS29, RTN1, S100A14, S100A2, S100A4, S100A6, S100A8, S100A9, SAA1, SAA2, SCNN1B, SCNN1G, SF3B5, SMDT1, SNCG, SNORC, SNRPD2, SNRPE, SOD2, SPRY1, SYT8, TBX2-AS1, TIMM8B, TIMP3, TNFRSF14, TNNI2, TSC22D3, TXNIP, UQCR10, WFDC21P, ZFAS1 (PMID 38568856)
- ATM, CCNB1, CDK6, CDKN1A, TNFRSF21 (PMID 24481588)
- BCL2, COL1A1, COL1A2, COL3A1, COL6A1 (PMID 28382686)
- SIAH2, SUSD3, UBD (PMID 17121429)
- HAS1, HAS2 (PMID 17186576)
- LEP (PMID 22956630)

Methylparaben results in increased expression of protein:
- ESR1, ESR2 (PMID 25128701)
- BCL2L1 (PMID 24481588)
- GPER1 (PMID 26253279)
- IVL (PMID 17186576)
- MKI67 (PMID 31745603)
- NANOG (PMID 27581495)

Methylparaben affects the splicing of mRNA:
- CETN3, CRNDE, FUS, HNRNPD (PMID 31745603)

Methylparaben results in decreased activity of protein:
- PEPD, TIMP2 (PMID 28382686)
- ESR1 (PMID 22562034)
- HSD17B6 (PMID 39532263)

Methylparaben affects the expression of protein:
- CCNB1, CCND1 (PMID 31745603)
- CYP19A1 (PMID 23744433)

Methylparaben affects the expression of mRNA:
- CCNE1 (PMID 24481588)
- CYP19A1 (PMID 23744433)

Methylparaben results in increased methylation of gene:
- KCNIP2, SLC17A9 (PMID 34523531)

Methylparaben results in increased phosphorylation of protein:
- MAPK1, MAPK3 (PMID 26253279)

Methylparaben results in increased cleavage of protein:
- CASP3 (PMID 31745603)

Methylparaben results in decreased expression of protein:
- CDKN1A (PMID 24481588)

Methylparaben results in increased activity of protein:
- MMP2 (PMID 28382686)

Methylparaben binds to protein:
- SHBG (PMID 25349334)

Methylparaben results in decreased secretion of protein:
- SHBG (PMID 30940137)

Methylparaben affects the activity of protein:
- TIMP1 (PMID 28382686)

Interactions in context:
- [mono(2-ethyl-5-hydroxyhexyl) phthalate co-treated with mono-isobutyl phthalate co-treated with mono-benzyl phthalate co-treated with methylparaben] results in increased expression of ACTB mRNA (PMID 38992643)
- [methylparaben results in decreased activity of HSD17B6 protein] which results in decreased activity of AR protein (PMID 39532263)
- methylparaben results in increased expression of and affects the localization of CASP3 protein (PMID 28382686)
- [bisphenol A co-treated with methylparaben co-treated with perfluorooctanoic acid] results in increased expression of and results in increased phosphorylation of ESR1 protein (PMID 29846718)
- [bisphenol A co-treated with methylparaben co-treated with perfluorooctanoic acid] results in decreased expression of ESR2 protein (PMID 29846718)
- methylparaben inhibits the reaction [afimoxifene inhibits the reaction [ESRRG protein binds to NCOA2 protein]] (PMID 23583298)
- [mono(2-ethyl-5-hydroxyhexyl) phthalate co-treated with mono-isobutyl phthalate co-treated with mono-benzyl phthalate co-treated with methylparaben] results in decreased expression of EXOSC1 mRNA (PMID 38992643)
- FLG gene mutant form affects the abundance of and affects the susceptibility to methylparaben (PMID 28525834)
- [mono(2-ethyl-5-hydroxyhexyl) phthalate co-treated with mono-isobutyl phthalate co-treated with mono-benzyl phthalate co-treated with methylparaben] affects the expression of GNPDA1 mRNA (PMID 38992643)
- [mono(2-ethyl-5-hydroxyhexyl) phthalate co-treated with mono-isobutyl phthalate co-treated with mono-benzyl phthalate co-treated with methylparaben] affects the expression of GORASP2 mRNA (PMID 38992643)
- methylparaben binds to and results in increased activity of PPARG protein (PMID 24155963)
- [mono(2-ethyl-5-hydroxyhexyl) phthalate co-treated with mono-isobutyl phthalate co-treated with mono-benzyl phthalate co-treated with methylparaben] affects the expression of RNR2 mRNA (PMID 38992643)
- [mono(2-ethyl-5-hydroxyhexyl) phthalate co-treated with mono-isobutyl phthalate co-treated with mono-benzyl phthalate co-treated with methylparaben] results in increased expression of TP53I13 mRNA (PMID 38992643)
- UGT2B15 gene SNP affects the metabolism of and affects the susceptibility to [Endocrine Disruptors results in increased abundance of methylparaben] (PMID 33113465)

Effects on cell and tissue processes:
- [bisphenol A co-treated with methylparaben co-treated with perfluorooctanoic acid] results in decreased apoptotic process, in Breast, Epithelial Cells, Cell Line (PMID 29846718)
- methylparaben results in increased apoptotic process, in Skin, Keratinocytes, Cells, Cultured (PMID 17186576)
- methylparaben results in increased apoptotic process, in Lung, Cell Line, Tumor (PMID 31745603)
- methylparaben results in increased apoptotic process, in Lung, Cell Line (PMID 31745603)
- methylparaben results in increased apoptotic process, in MCF-7 Cells (PMID 35174924)
- methylparaben results in increased cell growth, in MCF-7 Cells (PMID 17121429)
- methylparaben affects cell population proliferation, in Breast, Epithelial Cells, Cell Line (PMID 23744433)
- methylparaben results in decreased cell population proliferation, in Skin, Keratinocytes, Cells, Cultured (PMID 17186576)
- methylparaben results in increased cell population proliferation, in MCF-7 Cells (PMID 23744433, 24481588, 27581495)
- methylparaben results in increased cell population proliferation, in Breast, Cell Line, Tumor (PMID 27581495)
- methylparaben results in increased cell population proliferation, in Breast, Cells (PMID 27581495)
- methylparaben results in increased cell population proliferation, in Breast, Epithelial Cells, Cell Line (PMID 24481588)
- methylparaben affects cellular metabolic process, in Lung, Cell Line (PMID 31745603)
- methylparaben affects cellular metabolic process, in Neurons, Cell Line, Tumor (PMID 32055740)
- methylparaben affects cellular metabolic process, in Neuroepithelial Cells, Stem Cells (PMID 37690743)
- methylparaben results in decreased cellular metabolic process, in Dermis, Fibroblasts, Cells, Cultured (PMID 28382686)
- methylparaben results in decreased cellular metabolic process, in Lung, Cell Line, Tumor (PMID 31745603)
- methylparaben results in increased cellular metabolic process, in MCF-7 Cells (PMID 35174924)
- methylparaben results in increased cellular senescence, in Skin, Keratinocytes, Cells, Cultured (PMID 17186576)
- methylparaben results in decreased collagen biosynthetic process, in Dermis, Fibroblasts, Cells, Cultured (PMID 28382686)
- methylparaben affects detection of oxidative stress, in MCF-7 Cells (PMID 35174924)
- [methylparaben affects detection of oxidative stress] which results in decreased abundance of Malondialdehyde, in MCF-7 Cells (PMID 35174924)
- methylparaben results in decreased DNA biosynthetic process, in Dermis, Fibroblasts, Cells, Cultured (PMID 28382686)
- methylparaben affects DNA methylation on cytosine within a CG sequence, in Placenta (PMID 34523531)
- methylparaben affects estradiol secretion, in MCF-7 Cells (PMID 35174924)
- [methylparaben affects estradiol secretion] which results in increased secretion of Estradiol, in MCF-7 Cells (PMID 35174924)
- [methylparaben results in increased negative regulation of mitotic cell cycle] which results in decreased G0 to G1 transition, in Lung, Cell Line, Tumor (PMID 31745603)
- [methylparaben results in increased negative regulation of mitotic cell cycle] which results in increased G0 to G1 transition, in Lung, Cell Line (PMID 31745603)
- [methylparaben results in increased negative regulation of mitotic cell cycle] which results in decreased G2/M transition of mitotic cell cycle, in Lung, Cell Line (PMID 31745603)
- [methylparaben results in increased negative regulation of mitotic cell cycle] which results in increased G2/M transition of mitotic cell cycle, in Lung, Cell Line, Tumor (PMID 31745603)
- [bisphenol A co-treated with methylparaben co-treated with perfluorooctanoic acid] results in increased mitotic S phase, in Breast, Epithelial Cells, Cell Line (PMID 29846718)
- [methylparaben results in increased negative regulation of mitotic cell cycle] which results in decreased mitotic S phase, in Lung, Cell Line (PMID 31745603)
- methylparaben results in increased necrotic cell death, in Skin, Keratinocytes, Cells, Cultured (PMID 17186576)
- methylparaben results in increased necrotic cell death, in Lung, Cell Line (PMID 31745603)
- methylparaben results in increased negative regulation of mitotic cell cycle, in Lung, Cell Line, Tumor (PMID 31745603)
- methylparaben results in increased negative regulation of mitotic cell cycle, in Lung, Cell Line (PMID 31745603)
- methylparaben results in increased positive regulation of ERK1 and ERK2 cascade, in Mammary Glands, Human, Epithelial Cells, Cell Line (PMID 26253279)
- methylparaben inhibits the reaction [Oxidopamine results in increased reactive oxygen species metabolic process], in Brain, Neurons, Cell Line, Tumor (PMID 23068419)
- [methylparaben affects regulation of thyroid hormone generation] which affects the abundance of Triiodothyronine, in Serum (PMID 32464474)
- [methylparaben affects regulation of thyroid-stimulating hormone secretion] which affects the abundance of TSHB protein, in Blood (PMID 32283359)
- methylparaben results in decreased reproductive process, in Genitalia (PMID 27286252)
- [methylparaben results in increased response to stress] which results in increased abundance of Malondialdehyde, in Urine (PMID 23727995)
- methylparaben affects RNA splicing, in Lung, Cell Line, Tumor (PMID 31745603)
- [methylparaben affects RNA splicing] which affects the splicing of CETN3 protein, in Lung, Cell Line, Tumor (PMID 31745603)
- [methylparaben affects RNA splicing] which affects the splicing of CRNDE protein, in Lung, Cell Line, Tumor (PMID 31745603)
- [methylparaben affects RNA splicing] which affects the splicing of FUS protein, in Lung, Cell Line, Tumor (PMID 31745603)
- [methylparaben affects RNA splicing] which affects the splicing of HNRNPD protein, in Lung, Cell Line, Tumor (PMID 31745603)
